ATP:2,3,2',3'-tetrakis(3-hydroxytetradecanoyl)-D-glucosaminyl-beta-D-1,6-glucosaminyl-alpha-phosphate 4-O'-phosphotransferase
KEGG reaction R04657

[Equation]
ATP + Lipid A disaccharide <=> ADP + 2,3,2'3'-Tetrakis(3-hydroxytetradecanoyl)-D-glucosaminyl-1,6-beta-D-glucosamine 1,4'-bisphosphate

[Compounds]
- ATP (C00002, C10H16N5O13P3)
- ADP (C00008, C10H15N5O10P2)
- 2,3,2'3'-Tetrakis(3-hydroxytetradecanoyl)-D-glucosaminyl-1,6-beta-D-glucosamine 1,4'-bisphosphate (C04919, C68H130N2O23P2)
- Lipid A disaccharide (C04932, C68H129N2O20P)

[Substrate-product pairs]
- ATP / ADP (RC00002)
- 2,3,2'3'-Tetrakis(3-hydroxytetradecanoyl)-D-glucosaminyl-1,6-beta-D-glucosamine 1,4'-bisphosphate / Lipid A disaccharide (RC00078)

[Pathways]
- Lipopolysaccharide biosynthesis (map00540)
- Metabolic pathways (map01100)

[Modules]
- KDO2-lipid A biosynthesis, Raetz pathway, LpxL-LpxM type (M00060)

[Enzymes]
- tetraacyldisaccharide 4'-kinase (EC 2.7.1.130)

[Orthologs]
- tetraacyldisaccharide 4'-kinase (lpxK, K00912): Arabidopsis LpxK; E. coli lpxK

[Cross-references]
- RHEA: 20703
